Schematic illustration of GAG synthesis pathway, different GAGs and UGDH function in GAG synthesis
Targeting UDP-α-D-glucose 6-dehydrogenase inhibits glioblastoma growth and migration. Olutobi Oyinlade, et al. Oncogene. 2018 May;37(20):2615-2629. PMC5957772, Figure 1

Text mining of the figure suggests these Homo sapiens genes: WDTC1, UGDH
